Organism: Saccharomyces cerevisiae S288C

Components:
1. MLC1 (Myosin light chain 1, UniProt P53141)
2. HOF1 (Cytokinesis protein 2, UniProt Q05080)
3. IQG1 (Ras GTPase-activating-like protein IQG1, UniProt Q12280)

Evidence: physical interaction evidence used in manual assertion (ECO:0000353); intact:EBI-20558196

Complex: MIH complex
Complex Portal accession: CPX-3503
Also called: Mlc1p-Iqg1p-Hof1p complex

Role in cytokinesis. May bridge actomyosin ring contraction and septum synthesis, resulting in the coordination of these processes, and leading to plasma membrane ingression and fusion.

Gene Ontology: regulation of actomyosin contractile ring contraction (GO:0031991); regulation of cytokinesis (GO:0032465); regulation of cell wall organization or biogenesis (GO:1903338); plasma membrane (GO:0005886)